MNXR95709: Alcohol dehydrogenase (glycerol)

Reaction: NADH + H(+) + D-glyceraldehyde = glycerol + NAD(+)
Mass and charge balanced.
Compounds:
- NADH (MNXM10; chebi:57945), C21H27N7O14P2, charge -2, SMILES NC(=O)C1=CN([C@@H]2O[C@H](COP(=O)([O-])OP(=O)([O-])OC[C@H]3O[C@@H](N4C=NC5=C4N=CN=C5N)[C@H](O)[C@@H]3O)[C@@H](O)[C@H]2O)C=CC1
- H(+) (MNXM1; mnx:PROTON), H, charge 1, SMILES [H+]
- D-glyceraldehyde (MNXM435; chebi:17378), C3H6O3, charge 0, SMILES O=C[C@H](O)CO
- glycerol (MNXM89612; chebi:17754), C3H8O3, charge 0, SMILES OCC(O)CO
- NAD(+) (MNXM8; chebi:57540), C21H26N7O14P2, charge -1, SMILES NC(=O)C1=CC=C[N+]([C@@H]2O[C@H](COP(=O)([O-])OP(=O)([O-])OC[C@H]3O[C@@H](N4C=NC5=C4N=CN=C5N)[C@H](O)[C@@H]3O)[C@@H](O)[C@H]2O)=C1
EC numbers: 1.1.1.-; 1.1.1.1 (alcohol dehydrogenase); 1.1.1.21 (aldose reductase); 1.1.1.72 (glycerol dehydrogenase (NADP(+)))

The same reaction in each source database:
- BiGG ALCD19 (Alcohol dehydrogenase (glycerol)): Glycerol + Nicotinamide adenine dinucleotide = D-Glyceraldehyde + H+ + Nicotinamide adenine dinucleotide - reduced
- BiGG ALCD19c (Alcoholdehydrogenase(glycerol,apicoplast)): Glycerol + Nicotinamide adenine dinucleotide = D-Glyceraldehyde + H+ + Nicotinamide adenine dinucleotide - reduced
- KEGG R01036 (glycerol:NAD+ oxidoreductase): Glycerol + NAD+ <=> D-Glyceraldehyde + NADH + H+
- Rhea 30027: D-glyceraldehyde + NADH + H(+) = glycerol + NAD(+)
- ModelSEED rxn00763 (Glycerol:NAD+ oxidoreductase; Aldose reductase; Polyol dehydrogenase (NADP+); R01036; alcohol dehydrogenase (glycerol); glyceraldehyde reductase): NAD + Glycerol = NADH + H+ + D-Glyceraldehyde
- ModelSEED rxn37672 (Aldose reductase; ALDEHYDE-REDUCTASE-RXN.d.araexp.GLYCERALD_GLYCEROL_NAD_NADH; Glycerol:NAD+ oxidoreductase; Polyol dehydrogenase (NADP+); alcohol dehydrogenase (glycerol); glyceraldehyde reductase): NAD + Glycerol = NADH + H+ + D-Glyceraldehyde
- VMH ALCD19: h + Nicotinamide adenine dinucleotide - reduced + D-Glyceraldehyde => Nicotinamide adenine dinucleotide + Glycerol
